Pathway figure: An emerging role for cellular crosstalk in the cancer stem cell niche
Paper: An emerging role for cellular crosstalk in the cancer stem cell niche. Naoki Oshimori, et al. J Pathol. ;254(4):384-394. PMC9575701, F1
Automatic matches of the figure's words to Homo sapiens gene names (unchecked): FOXP3, IL1R1, ILK, TNC, CD4, LIF, NRP1, ZEB1, PTGS2, VEGFA, TEC
Automatic matches of the figure's words to Mus musculus gene names (unchecked): Foxp3, Caf, Il1r1, Ilk, Tnc, Cd4, Lif, Nrp1, Zeb1, Ptgs2, Vegfa, Tec, tip

Caption: The crosstalk between tumor cells and non-immune stromal cells and the TME conditions. Cellular interactions between tumor cells and the surrounding microenvironment influence tumor initiation, malignant progression, therapy resistance, and metastasis. This figure focuses on the heterogeneity of non-immune stromal cells and biochemical interactions. Fibroblasts have several key subtypes that interact with tumor cells, CSCs, and other stromal cells differentially. By secreting TGF-β and IL-1α, the tumor regulates CAF precursors’ differentiation into myofibroblastic CAFs and inflammatory CAFs, respectively. In addition to promoting tumor cell invasion, myofibroblastic CAFs contribute to immunosuppression by elevating OX40L and PD-L2 expression in CD4+ T cells and promoting differentiation of FoxP3+regulatory T cells (Treg). In contrast, inflammatory CAFs induced by LIF-JAK/STAT signaling recruit myeloid cells and Treg. By secreting IL-6/8, CD10+CPR77+ CAFs generated by a self-reinforced C5a and NF-kB loop promote stemness and chemoresistance of CSCs. Ptgs2+ fibroblasts secrete metabolites, such as PGE2, induce the expansion of Sca1+ quiescent stem cells and tumor initiation through the Hippo-YAP pathway. Endothelial cells have more than 30 different states based on expression profiling. The tip and breach subtypes are predictive of poor prognosis and sensitive to VEGF-A blockade. Endothelial cells and CSCs form a feedback VEGF-A-Jagged1 loop through Notch signaling. The ECM produced by fibroblasts, tumor cells, and other stromal cells, provides the framework of the TME. CAFs and tumor cells secrete MMPs, such as MMP-2/9, to remodel the ECM. Some specific ECM proteins, including periostin, type I collagen, laminin-332, the 200 kDa hyaluronic acid (HA), and tenascin C (TNC), maintain and promote CSC phenotypes through activating various signaling pathways, such as Wnt, integrin/focal adhesion kinase (FAK), and NF-kB pathways.
